Organism: Pseudomonas aeruginosa (strain UCBPP-PA14)

Sub-pathway: L-leucine from 3-methyl-2-oxobutanoate
Step 2 of 4: 3-isopropylmalate dehydratase large subunit, gene leuC (PA14_23750), UniProt Q02PT4, EC 4.2.1.33
  (2R,3S)-3-isopropylmalate = (2S)-2-isopropylmalate [RHEA:32287]
  Cofactors: [4Fe-4S] cluster
  Evidence for the pathway: by sequence model
Step 2 of 4: 3-isopropylmalate dehydratase small subunit, gene leuD (PA14_23760), UniProt Q02PT3, EC 4.2.1.33
  (2R,3S)-3-isopropylmalate = (2S)-2-isopropylmalate [RHEA:32287]
  Function: Catalyzes the isomerization between 2-isopropylmalate and 3-isopropylmalate, via the formation of 2-isopropylmaleate.
  Evidence for the pathway: by sequence model

Pathway: L-leucine biosynthesis (amino-acid biosynthesis) in Pseudomonas aeruginosa (strain UCBPP-PA14).
